Biotin biosynthesis in Thermoanaerobacter sp. (strain X514)

Class: Cofactor biosynthesis

Member: 8-amino-7-oxononanoate synthase, gene bioF (Teth514_0779), UniProt B0K590, EC 2.3.1.47
  6-carboxyhexanoyl-[ACP] + L-alanine + H(+) = (8S)-8-amino-7-oxononanoate + holo-[ACP] + CO2 [RHEA:42288]
  Cofactors: pyridoxal 5'-phosphate
  Function: Catalyzes the decarboxylative condensation of pimeloyl-[acyl-carrier protein] and L-alanine to produce 8-amino-7-oxononanoate (AON), [acyl-carrier protein], and carbon dioxide.
  Evidence for the pathway: by similarity
